Ortholog: tellurium resistance protein TerZ
KEGG ortholog K05791
Symbol: terZ

Functional classification:
  KEGG Orthology (KO) > Not Included in Pathway or Brite > Unclassified: signaling and cellular processes > Signaling proteins

Cross-references:
  COG: COG2310

References:
  Whelan KF et al. Phage inhibition, colicin resistance, and tellurite resistance are encoded by a single cluster of genes on the IncHI2 plasmid R478. J Bacteriol 177:5016-27 (1995) PMID:7665479
